L-tryptophan biosynthesis in Rhizobium meliloti (strain 1021) (Ensifer meliloti) (Sinorhizobium meliloti)

Class: Amino-acid biosynthesis

Sub-pathway: L-tryptophan from chorismate
Step 1 of 5: Anthranilate synthase, gene trpE(G) (R02387), UniProt P15395, EC 4.1.3.27
  chorismate + L-glutamine = anthranilate + pyruvate + L-glutamate + H(+) [RHEA:21732]
Step 2 of 5: Anthranilate phosphoribosyltransferase, gene trpD (R01660), UniProt Q92PS0, EC 2.4.2.18
  N-(5-phospho-beta-D-ribosyl)anthranilate + diphosphate = 5-phospho-alpha-D-ribose 1-diphosphate + anthranilate [RHEA:11768]
  Cofactors: Mg(2+)
  Function: Catalyzes the transfer of the phosphoribosyl group of 5-phosphorylribose-1-pyrophosphate (PRPP) to anthranilate to yield N-(5'-phosphoribosyl)-anthranilate (PRA).
  Evidence for the pathway: by sequence model
Step 3 of 5: N-(5'-phosphoribosyl)anthranilate isomerase, gene trpF (R00027), UniProt Q92TD0, EC 5.3.1.24
  N-(5-phospho-beta-D-ribosyl)anthranilate = 1-(2-carboxyphenylamino)-1-deoxy-D-ribulose 5-phosphate [RHEA:21540]
  Evidence for the pathway: by sequence model
Step 4 of 5: Indole-3-glycerol phosphate synthase, gene trpC (R01661), UniProt Q92PR9, EC 4.1.1.48
  1-(2-carboxyphenylamino)-1-deoxy-D-ribulose 5-phosphate + H(+) = (1S,2R)-1-C-(indol-3-yl)glycerol 3-phosphate + CO2 + H2O [RHEA:23476]
  Evidence for the pathway: by sequence model
Step 5 of 5: Tryptophan synthase alpha chain, gene trpA (R00029), UniProt Q92TC8, EC 4.2.1.20
  (1S,2R)-1-C-(indol-3-yl)glycerol 3-phosphate + L-serine = D-glyceraldehyde 3-phosphate + L-tryptophan + H2O [RHEA:10532]
  Function: The alpha subunit is responsible for the aldol cleavage of indoleglycerol phosphate to indole and glyceraldehyde 3-phosphate.
  Evidence for the pathway: by sequence model
Step 5 of 5: Tryptophan synthase beta chain, gene trpB (R00028), UniProt Q92TC9, EC 4.2.1.20
  (1S,2R)-1-C-(indol-3-yl)glycerol 3-phosphate + L-serine = D-glyceraldehyde 3-phosphate + L-tryptophan + H2O [RHEA:10532]
  Cofactors: pyridoxal 5'-phosphate
  Function: The beta subunit is responsible for the synthesis of L-tryptophan from indole and L-serine.
  Evidence for the pathway: by sequence model
